epidermal growth factor-like protein 6
KEGG ortholog K25527
Symbol: EGFL6, MAEG

## Functional classification
- KEGG Orthology (KO) > Not Included in Pathway or Brite > Unclassified: signaling and cellular processes > Signaling proteins

## Genes in model organisms
- Homo sapiens (human): EGFL6
- Mus musculus (house mouse): Egfl6
- Rattus norvegicus (rat): Egfl6
- Danio rerio (zebrafish): egfl6

## References
- Yeung G et al. Cloning of a novel epidermal growth factor repeat containing gene EGFL6: expressed in tumor and fetal tissues. Genomics 62:304-7 (1999) PMID:10610727
- Osada A et al. Expression of MAEG, a novel basement membrane protein, in mouse hair follicle morphogenesis. Exp Cell Res 303:148-59 (2005) PMID:15572035
